Organism: Homo sapiens

Receptors in cell-cell communication lists:
MOG (Myelin-oligodendrocyte glycoprotein): listed by Cellinker (via LIANA)

Ligand: KIR2DL4
Protein name: Killer cell immunoglobulin-like receptor 2DL4